Pathway: polypeptide chain elongation
Organism: Culex quinquefasciatus (Southern house mosquito) (Culex pungens)

Class: Protein biosynthesis

Member: Elongation factor G, mitochondrial, gene CPIJ005834, UniProt B0WGM1
  Location: Mitochondrion
  Function: Mitochondrial GTPase that catalyzes the GTP-dependent ribosomal translocation step during translation elongation. During this step, the ribosome changes from the pre-translocational (PRE) to the post-translocational (POST) state as the newly formed A-site-bound peptidyl-tRNA and P-site-bound deacylated tRNA move to the P and E sites, respectively. Catalyzes the coordinated movement of the two tRNA molecules, the mRNA and conformational changes in the ribosome.
  Evidence for the pathway: by sequence model
